Proteasomal Pup-dependent pathway in Corynebacterium diphtheriae (strain ATCC 700971 / NCTC 13129 / Biotype gravis)

Class: Protein degradation

Member: Pup--protein ligase, gene pafA (DIP1245), UniProt Q6NH95, EC 6.3.1.19
  ATP + [prokaryotic ubiquitin-like protein]-L-glutamate + [protein]-L-lysine = ADP + phosphate + N(6)-([prokaryotic ubiquitin-like protein]-gamma-L-glutamyl)-[protein]-L-lysine.
  Function: Catalyzes the covalent attachment of the prokaryotic ubiquitin-like protein modifier Pup to the proteasomal substrate proteins, thereby targeting them for proteasomal degradation. This tagging system is termed pupylation. The ligation reaction involves the side-chain carboxylate of the C-terminal glutamate of Pup and the side-chain amino group of a substrate lysine.
  Evidence for the pathway: by sequence model
Member: Prokaryotic ubiquitin-like protein Pup, gene pup (DIP1246), UniProt Q6NH94
  Function: Protein modifier that is covalently attached to lysine residues of substrate proteins, thereby targeting them for proteasomal degradation. The tagging system is termed pupylation.
  Evidence for the pathway: by sequence model
